Pathway figure: Proposed reaction pathways of DCC formation consisting of covalent bonding and noncovalent binding steps
Paper: Unravelling the nucleation–elongation mechanism of one-pot catenation. Zhenghong Chen, et al. Nat Commun. 2026;17(NA). PMC12920869, F9
Automatic matches of the figure's words to Homo sapiens gene names (unchecked): DCC

Caption: Binding constants involving precursors, intermediates C1 and MC-1 detected from titration are labeled in dashed boxes. Favorable pathway of catenation involving MC-1 as key intermediate is highlighted in orange with the strongest binding affinity. Arrows highlighted with orange color indicates the most favored pathway. All data were acquired in CDCl3 at 298 K
